Paraquat (part 4 of 11)
Mus musculus, Comparative Toxicogenomics Database, MeSH D010269

- [Paraquat co-treated with Maneb] results in decreased expression of GNG5 mRNA (PMID 18386188)
- [Paraquat co-treated with Maneb] affects the expression of GNGT2 mRNA (PMID 22563483)
- [Maneb co-treated with Paraquat] results in decreased expression of GOPC mRNA (PMID 36117858)
- [Maneb co-treated with Paraquat] results in increased expression of GPCPD1 mRNA (PMID 36117858)
- [Maneb co-treated with Paraquat] results in decreased expression of GPR22 mRNA (PMID 36117858)
- [Paraquat co-treated with Maneb] affects the expression of GPR27 mRNA (PMID 22563483)
- [Maneb co-treated with Paraquat] results in decreased expression of GPRASP1 mRNA (PMID 36117858)
- [Maneb co-treated with Paraquat] results in decreased expression of GPRASP2 mRNA (PMID 36117858)
- NME1 protein affects the reaction [Paraquat results in increased activity of GPT protein] (PMID 28077425)
- GPX1 gene mutant form results in increased susceptibility to Paraquat (PMID 15182862)
- GPX1 protein affects the reaction [Paraquat affects the expression of MDM2 mRNA] (PMID 12654481)
- GPX1 protein affects the reaction [Paraquat affects the expression of MYC mRNA] (PMID 12654481)
- GPX1 protein results in decreased susceptibility to Paraquat (PMID 11568445)
- pirfenidone inhibits the reaction [Paraquat results in decreased expression of GPX1 mRNA] (PMID 29273418)
- resolvin D1 analog inhibits the reaction [Paraquat results in decreased expression of GPX1 mRNA] (PMID 30562684)
- Sodium Selenite affects the reaction [GPX1 gene mutant form affects the susceptibility to Paraquat] (PMID 12654481)
- acetovanillone inhibits the reaction [[Paraquat co-treated with Maneb] results in decreased expression of GPX4 protein] (PMID 30797899)
- GPX4 gene mutant form results in increased susceptibility to Paraquat (PMID 12566075)
- GPX4 protein results in decreased susceptibility to Paraquat (PMID 12566075)
- [Paraquat co-treated with Maneb] results in decreased expression of GPX4 protein (PMID 30797899)
- [Maneb co-treated with Paraquat] results in decreased expression of GRB2 mRNA (PMID 23963992)
- Melatonin inhibits the reaction [[Maneb co-treated with Paraquat] results in decreased expression of GRB2 mRNA] (PMID 23963992)
- Silymarin inhibits the reaction [[Maneb co-treated with Paraquat] results in decreased expression of GRB2 mRNA] (PMID 23963992)
- [Maneb co-treated with Paraquat] results in decreased expression of GRID1 mRNA (PMID 36117858)
- [Maneb co-treated with Paraquat] results in decreased expression of GRIK2 mRNA (PMID 36117858)
- [Maneb co-treated with Paraquat] results in decreased expression of GRK6 mRNA (PMID 36117858)
- mitoquinone inhibits the reaction [Paraquat results in increased cleavage of GSDMD protein] (PMID 38237652)
- [Maneb co-treated with Paraquat] results in decreased expression of GSDME mRNA (PMID 36117858)
- Lithium Chloride inhibits the reaction [Paraquat results in decreased phosphorylation of GSK3B protein] (PMID 30171970)
- Paraquat results in increased expression of and results in increased phosphorylation of GSK3B protein (PMID 22292029)
- [Maneb co-treated with Paraquat] results in decreased expression of GSPT2 mRNA (PMID 36117858)
- Dapsone inhibits the reaction [Paraquat results in decreased expression of GSR protein] (PMID 21765237)
- Dapsone inhibits the reaction [Paraquat results in increased expression of GSR mRNA] (PMID 21765237)
- SIRT6 promotes the reaction [Paraquat results in increased expression of GSS mRNA] (PMID 31216030)
- GSTA4 gene mutant form results in increased susceptibility to Paraquat (PMID 24353929)
- GSTA4 protein results in decreased susceptibility to Paraquat (PMID 14761685)
- [Maneb co-treated with Paraquat] results in increased expression of GSTA4 mRNA (PMID 16510128)
- Melatonin inhibits the reaction [[Paraquat co-treated with Maneb] results in increased expression of GSTA4 mRNA] (PMID 20964710)
- [Paraquat co-treated with Maneb] results in increased expression of GSTA4 mRNA (PMID 20964710)
- Silymarin inhibits the reaction [[Paraquat co-treated with Maneb] results in increased expression of GSTA4 mRNA] (PMID 20964710)
- Dapsone inhibits the reaction [Paraquat results in decreased expression of GSTP1 protein] (PMID 21765237)
- [Maneb co-treated with Paraquat] results in decreased expression of GSTP1 mRNA (PMID 23963992, 36117858)
- Melatonin inhibits the reaction [[Maneb co-treated with Paraquat] results in decreased expression of GSTP1 mRNA] (PMID 23963992)
- Silymarin inhibits the reaction [[Maneb co-treated with Paraquat] results in decreased expression of GSTP1 mRNA] (PMID 23963992)
- [Maneb co-treated with Paraquat] results in decreased expression of GUCY1A2 mRNA (PMID 36117858)
- [Paraquat co-treated with Maneb] results in decreased expression of GUK1 mRNA (PMID 18386188)
- [Paraquat co-treated with Maneb] affects the expression of H2AC20 mRNA (PMID 22563483)
- [Paraquat co-treated with Maneb] affects the expression of H2AC6 mRNA (PMID 22563483)
- ST2825 inhibits the reaction [Paraquat results in increased expression of H2AX protein] (PMID 34811946)
- [Paraquat co-treated with Maneb] affects the expression of H2BC9 mRNA (PMID 22563483)
- [Maneb co-treated with Paraquat] results in decreased expression of HABP4 mRNA (PMID 36117858)
- [Maneb co-treated with Paraquat] results in decreased expression of HAPLN1 mRNA (PMID 36117858)
- [SLC47A1 gene mutant form results in increased susceptibility to Paraquat] which results in increased expression of HAVCR1 mRNA (PMID 21991918)
- [Maneb co-treated with Paraquat] results in decreased expression of HBA-A1 mRNA (PMID 36117858)
- [Paraquat co-treated with Maneb] results in decreased expression of HBA-A1 mRNA (PMID 18386188)
- [Maneb co-treated with Paraquat] results in decreased expression of HBA-A2 mRNA (PMID 36117858)
- [Maneb co-treated with Paraquat] results in decreased expression of HBB-BT mRNA (PMID 36117858)
- [Maneb co-treated with Paraquat] results in decreased expression of HDAC6 mRNA (PMID 36117858)
- [Maneb co-treated with Paraquat] results in decreased expression of HELQ mRNA (PMID 36117858)
- [Maneb co-treated with Paraquat] results in decreased expression of HERC3 mRNA (PMID 36117858)
- [Paraquat co-treated with Maneb] affects the expression of HES3 mRNA (PMID 22563483)
- [LRRK2 protein mutant form co-treated with Maneb co-treated with Paraquat] results in decreased expression of HEY2 mRNA (PMID 23017109)
- [Maneb co-treated with Paraquat] results in decreased expression of HEY2 mRNA (PMID 36117858)
- [SNCA protein co-treated with Maneb co-treated with Paraquat] results in decreased expression of HEYL mRNA (PMID 23017109)
- HFE protein alternative form affects the reaction [Paraquat results in decreased expression of TOMM20 protein] (PMID 32540480)
- HFE protein alternative form affects the reaction [Paraquat results in increased expression of NFE2L2 protein] (PMID 32540480)
- HFE protein alternative form affects the susceptibility to Paraquat (PMID 32540480)
- [HFE protein alternative form affects the susceptibility to Paraquat] which affects the expression of NFE2L2 (PMID 32540480)
- NFE2L2 protein affects the reaction [HFE protein alternative form affects the susceptibility to Paraquat] (PMID 32540480)
- [Maneb co-treated with Paraquat] results in decreased expression of HIST1H4D mRNA (PMID 36117858)
- [Maneb co-treated with Paraquat] results in decreased expression of HIVEP2 mRNA (PMID 36117858)
- HK1 protein affects the reaction [Paraquat results in increased expression of IL6 protein] (PMID 38763349)
- HK1 protein affects the reaction [Paraquat results in increased expression of NOS2 protein] (PMID 38763349)
- HK1 protein affects the reaction [Paraquat results in increased expression of TNF protein] (PMID 38763349)
- [Paraquat co-treated with Maneb] results in decreased expression of HK1 mRNA (PMID 18386188)
- U 0126 inhibits the reaction [Paraquat results in increased expression of HK1 protein] (PMID 38763349)
- [Maneb co-treated with Paraquat] results in increased expression of HLF mRNA (PMID 36117858)
- [Paraquat co-treated with Maneb] results in decreased expression of HMGA2 mRNA (PMID 18386188)
- [Paraquat co-treated with Maneb] affects the expression of HMGN5 mRNA (PMID 22563483)
- [Maneb co-treated with Paraquat] results in decreased expression of HMGXB3 mRNA (PMID 36117858)
- [Maneb co-treated with Paraquat] results in increased expression of HMGXB3 mRNA (PMID 36117858)
- 2-tert-butylhydroquinone inhibits the reaction [Paraquat results in increased expression of HMOX1 protein] (PMID 22983789)
- naringin inhibits the reaction [Paraquat results in decreased expression of HMOX1 mRNA] (PMID 23603004)
- naringin inhibits the reaction [Paraquat results in decreased expression of HMOX1 protein] (PMID 23603004)
- NFE2L2 protein affects the reaction [Paraquat results in increased expression of HMOX1 protein] (PMID 29950142)
- Paraquat promotes the reaction [POLR2A protein modified form binds to HMOX1 gene] (PMID 31216030)
- Paraquat promotes the reaction [SIRT6 protein binds to HMOX1 gene] (PMID 31216030)
- Paraquat promotes the reaction [SMARCA4 protein binds to HMOX1 enhancer] (PMID 31216030)
- Paraquat promotes the reaction [SMARCC2 protein binds to HMOX1 enhancer] (PMID 31216030)
- plant extract, Puerariae Radix inhibits the reaction [Paraquat results in decreased expression of HMOX1 protein] (PMID 26758514)
- resolvin D1 analog inhibits the reaction [Paraquat results in decreased expression of HMOX1 mRNA] (PMID 30562684)
- resolvin D1 inhibits the reaction [Paraquat results in decreased expression of HMOX1 mRNA] (PMID 30571954)
- Resveratrol promotes the reaction [Paraquat results in increased activity of HMOX1 protein] (PMID 26708779)
- rhyncophylline inhibits the reaction [Paraquat results in decreased expression of HMOX1 mRNA] (PMID 33838153)
- SIRT1 protein affects the reaction [Paraquat affects the activity of HMOX1 protein] (PMID 26935021)
- SIRT6 promotes the reaction [Paraquat results in increased expression of HMOX1 mRNA] (PMID 31216030)
- [SIRT6 protein mutant form results in decreased activity of SIRT6 protein] inhibits the reaction [Paraquat promotes the reaction [SMARCA4 protein binds to HMOX1 enhancer]] (PMID 31216030)
- [SIRT6 protein mutant form results in decreased activity of SIRT6 protein] inhibits the reaction [Paraquat results in increased expression of HMOX1 mRNA] (PMID 31216030)
- SIRT6 protein promotes the reaction [Paraquat promotes the reaction [POLR2A protein modified form binds to HMOX1 gene]] (PMID 31216030)
- SIRT6 protein promotes the reaction [Paraquat promotes the reaction [SMARCA4 protein binds to HMOX1 enhancer]] (PMID 31216030)
- SIRT6 protein promotes the reaction [Paraquat promotes the reaction [SMARCC2 protein binds to HMOX1 enhancer]] (PMID 31216030)
- SMARCC2 protein mutant form inhibits the reaction [Paraquat results in increased expression of HMOX1 mRNA] (PMID 31216030)
- SMARCC2 protein promotes the reaction [Paraquat results in increased expression of HMOX1 mRNA] (PMID 31216030)
- [Maneb co-treated with Paraquat] results in decreased expression of HNMT mRNA (PMID 36117858)
- [Paraquat co-treated with Maneb] results in decreased expression of HNRNPK mRNA (PMID 18386188)
- [Maneb co-treated with Paraquat] results in decreased expression of HOMER1 mRNA (PMID 36117858)
- [Maneb co-treated with Paraquat] results in increased expression of HOMER2 mRNA (PMID 36117858)
- [Maneb co-treated with Paraquat] results in decreased expression of HOOK1 mRNA (PMID 36117858)
- [Maneb co-treated with Paraquat] results in decreased expression of HPCAL1 mRNA (PMID 36117858)
- [Maneb co-treated with Paraquat] results in increased expression of HPCAL4 mRNA (PMID 36117858)
- [Maneb co-treated with Paraquat] results in decreased expression of HRK mRNA (PMID 36117858)
- [Maneb co-treated with Paraquat] results in decreased expression of HSF1 mRNA (PMID 23963992)
- Melatonin inhibits the reaction [[Maneb co-treated with Paraquat] results in decreased expression of HSF1 mRNA] (PMID 23963992)
- Silymarin inhibits the reaction [[Maneb co-treated with Paraquat] results in decreased expression of HSF1 mRNA] (PMID 23963992)
- SIRT6 promotes the reaction [Paraquat results in increased expression of HSF1 mRNA] (PMID 31216030)
- SMARCC2 protein promotes the reaction [Paraquat results in increased expression of HSF1 mRNA] (PMID 31216030)
- [Maneb co-treated with Paraquat] results in decreased expression of HSP90AA1 mRNA (PMID 23963992)
- Melatonin inhibits the reaction [[Maneb co-treated with Paraquat] results in decreased expression of HSP90AA1 mRNA] (PMID 23963992)
- [Paraquat co-treated with Maneb] results in increased expression of HSP90AA1 mRNA (PMID 18386188)
- [Maneb co-treated with Paraquat] results in decreased expression of HSPA1B mRNA (PMID 23963992)
- Silymarin inhibits the reaction [[Maneb co-treated with Paraquat] results in decreased expression of HSPA1B mRNA] (PMID 23963992)
- [Paraquat co-treated with Maneb] results in increased expression of HSPA5 mRNA (PMID 18386188)
- [Paraquat co-treated with Maneb] results in increased expression of HSPA8 mRNA (PMID 18386188)
- HSPD1 protein promotes the reaction [Paraquat results in increased expression of IL1B mRNA] (PMID 30584891)
- HSPD1 protein promotes the reaction [Paraquat results in increased expression of IL6 mRNA] (PMID 30584891)
- HSPD1 protein promotes the reaction [Paraquat results in increased expression of MYD88 protein] (PMID 30584891)
- HSPD1 protein promotes the reaction [Paraquat results in increased expression of NOS2 mRNA] (PMID 30584891)
- HSPD1 protein promotes the reaction [Paraquat results in increased expression of TLR4 protein] (PMID 30584891)
- HSPD1 protein promotes the reaction [Paraquat results in increased expression of TNF mRNA] (PMID 30584891)
- [Maneb co-treated with Paraquat] results in decreased expression of HTR2C mRNA (PMID 36117858)
- [Maneb co-treated with Paraquat] results in decreased expression of HUS1 mRNA (PMID 36117858)
- Cyclophosphamide inhibits the reaction [Paraquat results in increased expression of ICAM1 mRNA] (PMID 36031164)
- Dexamethasone inhibits the reaction [Paraquat results in increased expression of ICAM1 mRNA] (PMID 36031164)
- [Paraquat co-treated with Maneb] results in increased expression of ICAM1 mRNA (PMID 32169474)
- Poloxamer inhibits the reaction [[Paraquat co-treated with Maneb] results in increased expression of ICAM1 mRNA] (PMID 32169474)
- [Paraquat co-treated with Maneb] results in increased expression of ICAM2 mRNA (PMID 32169474)
- Poloxamer inhibits the reaction [[Paraquat co-treated with Maneb] results in increased expression of ICAM2 mRNA] (PMID 32169474)
- Levodopa inhibits the reaction [[Maneb co-treated with Paraquat] results in increased expression of IDH3A protein] (PMID 23562983)
- [Maneb co-treated with Paraquat] results in increased expression of IDH3A protein (PMID 23562983)
- tetrakis(N-methyl-4-pyridiniumyl)porphine manganese(III) complex inhibits the reaction [[Maneb co-treated with Paraquat] results in increased expression of IDH3A protein] (PMID 23562983)
- [Maneb co-treated with Paraquat] results in increased expression of IDS mRNA (PMID 36117858)
- [Maneb co-treated with Paraquat] results in increased expression of IER3 mRNA (PMID 36117858)
- [Paraquat co-treated with Maneb] affects the expression of IER5L mRNA (PMID 22563483)
- [Maneb co-treated with Paraquat] results in decreased expression of IFI27L2A mRNA (PMID 36117858)
- [Maneb co-treated with Paraquat] results in decreased expression of IFI47 mRNA (PMID 36117858)
- amlexanox inhibits the reaction [Paraquat results in increased secretion of IFNB1 protein] (PMID 32763286)
- Dexamethasone inhibits the reaction [Paraquat results in increased expression of IFNB1 mRNA] (PMID 34455893)
- Dexamethasone inhibits the reaction [Paraquat results in increased secretion of IFNB1 protein] (PMID 34455893)
- IRF3 protein affects the reaction [Paraquat results in increased expression of IFNB1 mRNA] (PMID 34455893)
- IRF3 protein affects the reaction [Paraquat results in increased secretion of IFNB1 protein] (PMID 34455893)
- STING1 protein affects the reaction [Paraquat results in increased expression of IFNB1 mRNA] (PMID 34455893)
- STING1 protein affects the reaction [Paraquat results in increased secretion of IFNB1 protein] (PMID 34455893)
- [Maneb co-treated with Paraquat] results in increased expression of IFNG mRNA (PMID 23963992)
- Melatonin inhibits the reaction [[Maneb co-treated with Paraquat] results in increased expression of IFNG mRNA] (PMID 23963992)
- Oleanolic Acid inhibits the reaction [Paraquat results in increased expression of IFNG mRNA] (PMID 21801858)
- [Resveratrol co-treated with Tetracyclines] inhibits the reaction [Paraquat results in increased expression of IFNG protein] (PMID 28090784)
- Silymarin inhibits the reaction [[Maneb co-treated with Paraquat] results in increased expression of IFNG mRNA] (PMID 23963992)
- IGF1 gene mutant form inhibits the reaction [Paraquat results in decreased expression of SLC8A1 protein] (PMID 17979500)
- [Maneb co-treated with Paraquat] results in decreased expression of IGF1 mRNA (PMID 23963992)
- Melatonin inhibits the reaction [[Maneb co-treated with Paraquat] results in decreased expression of IGF1 mRNA] (PMID 23963992)
- Silymarin inhibits the reaction [[Maneb co-treated with Paraquat] results in decreased expression of IGF1 mRNA] (PMID 23963992)
- ST2825 inhibits the reaction [Paraquat results in decreased expression of IGF1 protein] (PMID 34811946)
- IGF1R protein affects the susceptibility to Paraquat (PMID 23898955)
- Paraquat results in increased expression of and results in increased phosphorylation of IGF1R protein (PMID 23898955)
- [Maneb co-treated with Paraquat] results in decreased expression of IGSF21 mRNA (PMID 36117858)
- [Maneb co-treated with Paraquat] results in increased expression of IGSF5 mRNA (PMID 36117858)
- PTPN6 protein inhibits the reaction [Paraquat results in decreased expression of IL10 protein] (PMID 18441283)
- [Resveratrol co-treated with Tetracyclines] affects the reaction [Paraquat affects the expression of IL10 protein] (PMID 28090784)
- IL17A protein promotes the reaction [Paraquat results in increased expression of and affects the localization of RELA protein] (PMID 28600744)
- IL17A protein promotes the reaction [Paraquat results in increased expression of IL17A mRNA] (PMID 28600744, 28600744)
- IL17A protein promotes the reaction [Paraquat results in increased expression of IL6 protein] (PMID 28600744)
- IL17A protein promotes the reaction [Paraquat results in increased expression of TNF protein] (PMID 28600744)
- Glyburide inhibits the reaction [Paraquat results in increased secretion of IL18 protein] (PMID 25338942)
- Silymarin inhibits the reaction [Paraquat results in increased secretion of IL18 protein] (PMID 29054699)
- [Resveratrol co-treated with Tetracyclines] inhibits the reaction [Paraquat results in increased expression of IL1A protein] (PMID 28090784)
- Acetylcysteine inhibits the reaction [Paraquat results in increased expression of IL1B mRNA] (PMID 34863858)
- Acetylcysteine inhibits the reaction [Paraquat results in increased secretion of IL1B protein] (PMID 34863858)
- amlexanox inhibits the reaction [Paraquat results in increased secretion of IL1B protein] (PMID 32763286)
- enterotoxin C, staphylococcal analog inhibits the reaction [Paraquat results in increased expression of IL1B protein] (PMID 26099602)
- epigallocatechin gallate inhibits the reaction [Paraquat results in increased expression of IL1B mRNA] (PMID 27890776)
- epigallocatechin gallate inhibits the reaction [Paraquat results in increased expression of IL1B protein] (PMID 27890776)
- ethyl 6-(N-(2-chloro-4-fluorophenyl)sulfamoyl)cyclohex-1-ene-1-carboxylate inhibits the reaction [Paraquat results in increased expression of IL1B mRNA] (PMID 30584891)
- Fingolimod Hydrochloride inhibits the reaction [Paraquat results in increased expression of IL1B protein] (PMID 24893116)
- Glyburide inhibits the reaction [[Maneb co-treated with Paraquat] results in increased expression of IL1B protein] (PMID 34052309)
- Glyburide inhibits the reaction [[Paraquat co-treated with Maneb] results in increased expression of IL1B protein] (PMID 32375810)
- Glyburide inhibits the reaction [Paraquat results in increased secretion of IL1B protein] (PMID 25338942)
- ITGAM protein affects the reaction [[Paraquat co-treated with Maneb] results in increased expression of IL1B mRNA] (PMID 32375810)
- ITGAM protein affects the reaction [[Paraquat co-treated with Maneb] results in increased expression of IL1B protein] (PMID 32375810)
- [Maneb co-treated with Paraquat] results in increased expression of IL1B mRNA (PMID 23963992, 34052309)
- [Maneb co-treated with Paraquat] results in increased expression of IL1B protein (PMID 34052309)
- Melatonin inhibits the reaction [[Maneb co-treated with Paraquat] results in increased expression of IL1B mRNA] (PMID 23963992)
- Melatonin inhibits the reaction [Paraquat results in increased secretion of IL1B protein] (PMID 37028639)
- Minocycline inhibits the reaction [Paraquat results in increased expression of IL1B protein] (PMID 38189626)
- MYD88 protein affects the reaction [Paraquat results in increased expression of IL1B mRNA] (PMID 28131803)
- MYD88 protein affects the reaction [Paraquat results in increased expression of IL1B protein] (PMID 28131803)
- [Paraquat co-treated with Maneb] results in increased expression of IL1B mRNA (PMID 29568078, 32169474, 32375810)
- [Paraquat co-treated with Maneb] results in increased expression of IL1B protein (PMID 32375810)
- Paraquat results in increased expression of and results in increased secretion of IL1B protein (PMID 28363843, 31299241)
- Phosphorothioate Oligonucleotides inhibits the reaction [Paraquat results in increased expression of and results in increased secretion of IL1B protein] (PMID 28363843)
- Phosphorothioate Oligonucleotides inhibits the reaction [Paraquat results in increased expression of IL1B mRNA] (PMID 28363843)
- Poloxamer inhibits the reaction [[Paraquat co-treated with Maneb] results in increased expression of IL1B mRNA] (PMID 32169474)
- resolvin D1 analog inhibits the reaction [Paraquat results in increased expression of IL1B protein] (PMID 30562684, 30571954)
- Silymarin inhibits the reaction [[Maneb co-treated with Paraquat] results in increased expression of IL1B mRNA] (PMID 23963992)
- Silymarin inhibits the reaction [Paraquat results in increased secretion of IL1B protein] (PMID 29054699)
- ST2825 inhibits the reaction [Paraquat results in increased expression of IL1B mRNA] (PMID 34811946)
- ST2825 inhibits the reaction [Paraquat results in increased expression of IL1B protein] (PMID 34811946)
- T0901317 inhibits the reaction [Paraquat results in increased expression of IL1B protein] (PMID 28480221)
- Taurine inhibits the reaction [[Paraquat co-treated with Maneb] results in increased expression of IL1B mRNA] (PMID 29568078)
- Thalidomide inhibits the reaction [Paraquat results in increased expression of IL1B mRNA] (PMID 23510834)
- TLR4 gene mutant form inhibits the reaction [Paraquat results in increased expression of IL1B protein] (PMID 23969119, 27442881)
- [Resveratrol co-treated with Tetracyclines] inhibits the reaction [Paraquat results in increased expression of IL4 protein] (PMID 28090784)
- [Cyclophosphamide co-treated with Dexamethasone] inhibits the reaction [Paraquat results in increased expression of IL6 mRNA] (PMID 36031164)
- epigallocatechin gallate inhibits the reaction [Paraquat results in increased expression of IL6 mRNA] (PMID 27890776)
- epigallocatechin gallate inhibits the reaction [Paraquat results in increased expression of IL6 protein] (PMID 27890776)
- ethyl 6-(N-(2-chloro-4-fluorophenyl)sulfamoyl)cyclohex-1-ene-1-carboxylate inhibits the reaction [Paraquat results in increased expression of IL6 mRNA] (PMID 30584891)
- Fingolimod Hydrochloride inhibits the reaction [Paraquat results in increased expression of IL6 protein] (PMID 24893116)
- Minocycline inhibits the reaction [Paraquat results in increased expression of IL6 protein] (PMID 38189626)
- Oleanolic Acid inhibits the reaction [Paraquat results in increased expression of IL6 mRNA] (PMID 21801858)
- [Paraquat co-treated with Maneb] results in increased expression of IL6 mRNA (PMID 32169474)
- Paraquat results in increased expression of and results in increased secretion of IL6 protein (PMID 31299241)
- Poloxamer inhibits the reaction [[Paraquat co-treated with Maneb] results in increased expression of IL6 mRNA] (PMID 32169474)
- ST2825 inhibits the reaction [Paraquat results in increased expression of IL6 mRNA] (PMID 34811946)
- ST2825 inhibits the reaction [Paraquat results in increased expression of IL6 protein] (PMID 34811946)
- Thalidomide inhibits the reaction [Paraquat results in increased expression of IL6 mRNA] (PMID 23510834)
- U 0126 inhibits the reaction [Paraquat results in increased expression of IL6 protein] (PMID 38763349)
- [Maneb co-treated with Paraquat] results in decreased expression of INHBA mRNA (PMID 23017109)
- [Paraquat co-treated with Maneb] affects the expression of INHBA mRNA (PMID 22563483)
- [Maneb co-treated with Paraquat] results in increased expression of INKA2 mRNA (PMID 36117858)
- [Maneb co-treated with Paraquat] results in increased expression of INPP4A mRNA (PMID 36117858)
- [Maneb co-treated with Paraquat] results in decreased expression of INPP4B mRNA (PMID 36117858)
- [Maneb co-treated with Paraquat] results in decreased expression of INPP5D mRNA (PMID 36117858)
- [Maneb co-treated with Paraquat] results in decreased expression of INSIG1 mRNA (PMID 36117858)
- [Maneb co-treated with Paraquat] results in decreased expression of IQSEC3 mRNA (PMID 36117858)
- rhyncophylline inhibits the reaction [Paraquat results in increased phosphorylation of IRAK1 protein] (PMID 33838153)
- TOLLIP protein promotes the reaction [rhyncophylline inhibits the reaction [Paraquat results in increased phosphorylation of IRAK1 protein]] (PMID 33838153)
- Phosphorothioate Oligonucleotides inhibits the reaction [Paraquat results in increased expression of IRAK4 protein modified form] (PMID 28363843)
- amlexanox inhibits the reaction [Paraquat affects the localization of IRF3 protein] (PMID 32763286)
- Dexamethasone inhibits the reaction [Paraquat affects the localization of IRF3 protein] (PMID 34455893)
- Dexamethasone inhibits the reaction [Paraquat results in increased expression of and results in increased phosphorylation of IRF3 protein] (PMID 34455893)
- Dexamethasone inhibits the reaction [Paraquat results in increased expression of IRF3 mRNA] (PMID 34455893)
- Paraquat results in increased expression of and results in increased phosphorylation of IRF3 protein (PMID 34455893)
- STING1 protein affects the reaction [Paraquat results in increased expression of IRF3 mRNA] (PMID 34455893)
- STING1 protein affects the reaction [Paraquat results in increased phosphorylation of IRF3 protein] (PMID 34455893)
- Paraquat results in decreased expression of and results in increased phosphorylation of IRS1 protein (PMID 23898955)
- [Maneb co-treated with Paraquat] results in decreased expression of IRS2 mRNA (PMID 23963992)
- [Maneb co-treated with Paraquat] results in increased expression of IRS2 mRNA (PMID 36117858)
- Melatonin inhibits the reaction [[Maneb co-treated with Paraquat] results in decreased expression of IRS2 mRNA] (PMID 23963992)
- [Maneb co-treated with Paraquat] results in decreased expression of ISLR2 mRNA (PMID 36117858)
- [Maneb co-treated with Paraquat] results in decreased expression of ISOC2B mRNA (PMID 36117858)
- [Maneb co-treated with Paraquat] results in decreased expression of ITGA7 mRNA (PMID 36117858)
- acetovanillone inhibits the reaction [[Maneb co-treated with Paraquat] results in increased expression of ITGAM protein] (PMID 28202386)
- acetovanillone inhibits the reaction [[Paraquat co-treated with Maneb] results in increased expression of ITGAM protein] (PMID 30797899)
- ITGAM protein affects the reaction [[Paraquat co-treated with Maneb] results in increased expression of NLRP3 protein] (PMID 32375810)
- ITGAM protein affects the reaction [[Paraquat co-treated with Maneb] results in increased expression of TNF mRNA] (PMID 32375810)
- [Maneb co-treated with Paraquat] results in increased expression of ITGAM protein (PMID 28202386)
- Minocycline inhibits the reaction [Paraquat results in increased expression of ITGAM protein] (PMID 38189626)
- Minocycline inhibits the reaction [Paraquat results in increased phosphorylation of ITGAM protein] (PMID 38189626)
- [Paraquat co-treated with Maneb] results in increased expression of ITGAM mRNA (PMID 32169474)
- [Paraquat co-treated with Maneb] results in increased expression of ITGAM protein (PMID 30797899, 32375810)
- Poloxamer inhibits the reaction [[Paraquat co-treated with Maneb] results in increased expression of ITGAM mRNA] (PMID 32169474)
